inhibitor of nuclear factor kappa B kinase subunit epsilon
Class: enzyme
Family: IKK family
Genes: human IKBKE; mouse Ikbke; rat Ikbke

Ligands:
Approved drug: amlexanox (inhibitor, inhibition; pIC50 5.7-6.0; human; PMID 23396211)
BAY-985 (inhibitor, inhibition; pIC50 8.7; human; PMID 31859507)
BX-795 (inhibitor, inhibition; pIC50 7.4; human; PMID 19307177)
GSK8612 (inhibitor, inhibition; pKd 6.1; human; PMID 31097999)
MPI-0485520 (inhibitor, inhibition, selective; pIC50 8.5; human)
MRT67307 (inhibitor, inhibition; pIC50 6.8; human; PMID 21138416)
SR8185 (inhibitor, inhibition, selective; pIC50 8.5; human; PMID 24150799)
compound 17d [PMID: 23099093] (inhibitor, inhibition; pIC50 7.5; human; PMID 23099093)
compound II [PMID: 21329883] (inhibitor, inhibition; pIC50 7.2; human; PMID 21329883)